A compound

Properties:
Formula: C7H14O2S
Exact mass: 162.0715
Mol weight: 162.25

Reactions:
this compound + L-Threonine + ATP <=> 7-Mercaptoheptanoylthreonine + ADP + Orthophosphate (R08323)
7-Oxoheptanoic acid <=> this compound (R10397)

Pathways:
Methane metabolism (map00680)
Metabolic pathways (map01100)
Microbial metabolism in diverse environments (map01120)

Classification:
Lipids > FA  Fatty acyls > FA01 Fatty Acids and Conjugates > FA0113 Thia fatty acids

The compound described above: 7-Mercaptoheptanoic acid
KEGG compound C16593

Cross-references:
CAS: 52000-32-5
PubChem: 51090920
KNApSAcK: C00000772
NIKKAJI: J659.994J
